Possible Homo sapiens genes, matched automatically to the figure's text: ARG1, TAM, EGF, TIGIT, TNF, CXCL2, CCL3

Caption: Fusobacterium nucleatum reshapes the tumor milieu in CRC cells and immune cells [This figure was created using MedPeer (www.medpeer.cn)]. F. nucleatum causes M2 macrophage polarization, upregulates pro-inflammatory cytokines, and activates the NF-κB pathway in CRC cells. Additionally, F. nucleatum attracts immune cells derived from bone marrow, including DC, TAN, TAM, and MDSC. TAM secretes a range of growth factors and chemokines that facilitate tumor proliferation, metastasis, and angiogenesis. F. nucleatum binds TIGIT (via Fap 2) and causes lymphocyte apoptosis, which suppresses the activity of human immune cells
Paper: Oral microbiota: the overlooked catalyst in cancer initiation and progression. Xinlin Wang, et al. Front Cell Dev Biol. 2024;12(NA). PMC11769975, F2
Pathway figure: Fusobacterium nucleatum reshapes the tumor milieu in CRC cells and immune cells [This figure was created using MedPeer (www
